# btuCED

Organism: Escherichia coli K-12 MG1655
Source: RegulonDB 14.5
Location: 1792809-1795152, reverse strand
Promoter sequences: the transcription start is the capital letter

Genes in order:
1. btuC (b1711): vitamin B12 ABC transporter membrane subunit
2. btuE (b1710): thioredoxin/glutathione peroxidase BtuE
3. btuD (b1709): vitamin B12 ABC transporter ATP binding subunit

Transcription units:
- btuD, from promoter btuDp (sigma70), start -25 from btuD, sequence gaaaagtcatccagcgtttttccccggatatgacgccggaagatcccattgtgatggaaaGcattaaactggcgttggcaa. Weak evidence, PMID 30536863.
- btuE, from promoter btuEp1 (sigma70), start -15 from btuE, sequence agcaggacgttagccgcaaaaagacggtctatgattaaaagctaagatttttactgaccaCacccaggagaaacgatgcaa. Weak evidence, PMID 30536863.
- btuE, from promoter btuEp2 (sigma70), start -20 from btuE, sequence ttaaaagcaggacgttagccgcaaaaagacggtctatgattaaaagctaagatttttactGaccacacccaggagaaacga. Weak evidence, PMID 30536863.
- btuC, btuE, btuD. Unrated evidence, PMID 2671656.
